Trimecaine (INN)
KEGG drug D08640
Also called: Mesidicain; Mesocain

Properties:
  Formula: C15H24N2O
  Exact mass: 248.1889
  Mol weight: 248.36

Efficacy:
  Anesthetic (local)

Interactions:
  Drug interaction

Class:
  Neuropsychiatric agent
  DG02030  Anesthetics
  DG01675  Local anesthetic
  DG01673  Amide type local anesthetic

Classification:
  Drug groups > Neuropsychiatric agent > DG02030  Anesthetics > DG01675  Local anesthetic > DG01673  Amide type local anesthetic > DG01546  Trimecaine

Comment:
  Chemical structure group: DG01546

Cross-references:
  CAS: 616-68-2
  PubChem: 96025323
  LigandBox: D08640
  NIKKAJI: J8.647I
